TPO (Homo sapiens): relations recorded in PathBank
Pathway Commons derived these pairs by rule from the database's reactions. Any PMIDs belong to those reactions, and may not test the pair.

TPO catalyses a step that follows the step catalysed by AOC1 [PMID 67547, 1722671, 8144586, 19764817]; AOX1 [PMID 43154, 11050152, 14709625]; IL4I1 [PMID 67547, 1722671, 17356132]; MAOA [PMID 3996536, 4156831, 11134050, 11812236]; PNPO [PMID 12824491]; SLC5A5 [PMID 15671536, 15850642, 15941870, 16234306, 25595679].